Caption: Cholesterol degradation pathway. Metabolic pathway was referred from the KEGG pathway map 00984. Blue indicates gene accession numbers involved in the cholesterol degradation in N. dokdonensis FR1436. DSHA, 3-hydroxy-5,9,17-trioxo-4,5:9,10-disecoandrosta-1(10),2-dien-4-oate; HIP, 9,17-dioxo-1,2,3,4,10,19-hexanorandrostan-5-oic acid
Paper: Complete genome sequence of the sand-sediment actinobacterium Nocardioides dokdonensis FR1436T. Min-Jung Kwak, et al. Stand Genomic Sci. 2017;12:44. PMC5526307, Fig. 5
Pathway figure: Cholesterol degradation pathway
